PRMT3 (protein arginine methyltransferase 3)
Homo sapiens, PhosphoSitePlus regulatory sites

Protein type: C2H2-type zinc finger protein; EC 2.1.1.-; METHYLTRANSFERASE; Methyltransferase; Methyltransferase, protein arginine
UniProt: O60678

Modified sites with a known effect (1):
- Y87 phosphorylation: HKHGLEFyGYIKLIN | function: molecular association, regulation; enzymatic activity, inhibited | protein binding: RPS2 (induced) | PMID 21059412
